Curated chemical-gene interactions, Comparative Toxicogenomics Database
Organism: Cavia porcellus

Effects on cell and tissue processes:
- [[manganese chloride co-treated with oxalyldiaminopropionic acid] results in increased transport across blood-brain barrier] which results in increased transport of the compound, in Brain (PMID 19778223)
- [manganese chloride results in increased transport across blood-brain barrier] which results in increased transport of the compound, in Brain (PMID 19778223)
- [oxalyldiaminopropionic acid results in increased transport across blood-brain barrier] which results in increased transport of the compound, in Brain (PMID 19778223)
- [Sodium Chloride results in increased transport across blood-brain barrier] which results in increased transport of the compound, in Brain (PMID 19778223)

Compound: Fluorescein (MeSH D019793)
